MBD3L2 (Homo sapiens): relations recorded in Comparative Toxicogenomics Database
This database curates links between chemicals and genes. Its gene-to-gene pairs are inferred by rule, often only because both genes are linked to the same chemical, so the cited papers may not show a direct effect.

MBD3L2 is affected by 5-aza-2'-deoxycytidine [PMID 16367923]; CGP 52608 [PMID 28238834]; aflatoxin B1 [PMID 27153756]; propanal [PMID 26079696].
MBD3L2 is in a complex with RORA.